Organism: Escherichia coli K-12 MG1655
EC: 3.4.24.-
General function: response to temperature stimulus
Specific function: Membrane-localized protease able to endoproteolytically degrade overproduced SecY but not YccA, another membrane protein. It seems to cleave SecY at specific cytoplasmic sites. Does not require ATP. Its natural substrate has not been identified. Probably plays a role in the quality control of integral membrane proteins.

## Gene Ontology
Function: integral component of membrane; metalloendopeptidase activity; plasma membrane; proteolysis; response to temperature stimulus; zinc ion binding

Protein: Protease HtpX (htpX, b1829, UniProt P23894)